Ifnb1 (MGI:MGI:107657)
Organism: Mus musculus
Type: Gene Ontology causal activity model

Annotated activities:
- Ifnb1 has cytokine activity [direct assay: PMID 15240719]
- Ifnb1 acts causally upstream of or within cellular response to dexamethasone stimulus [direct assay: PMID 21606371]
- Ifnb1 acts causally upstream of or within response to exogenous dsRNA [sequence orthology: PMID 21266579]
- Ifnb1 acts causally upstream of or within defense response to bacterium [direct assay: PMID 15240719]
- Ifnb1 acts causally upstream of or within defense response to virus [direct assay: PMID 17277142]
- Ifnb1 acts causally upstream of or within negative regulation of osteoclast differentiation (occurs in bone marrow macrophage) [direct assay: PMID 17442941]
- Ifnb1 acts causally upstream of or within humoral immune response [direct assay: PMID 17277142]
- Ifnb1 acts causally upstream of or within adaptive immune response [direct assay: PMID 17277142]
Other statements:
- Ifnb1 (located in extracellular region) [direct assay: PMID 17277142]
- Ifnb1 (located in extracellular region) [sequence orthology: PMID 31390091]